# Plastocyanin, chloroplastic (PETE, UniProt P17340)

Organism: Solanum lycopersicum

## Reactions it takes part in
4 Electron => Plastocyanin, chloroplastic + Hydrogen Ion; catalysed by Cytochrome bf complex
Plastocyanin, chloroplastic => Electron; catalysed by Photosystem I

## Function
Participates in electron transfer between P700 and the cytochrome b6-f complex in photosystem I.